Selenocysteinyl-tRNA(Sec) biosynthesis in Cellvibrio japonicus (strain Ueda107) (Pseudomonas fluorescens subsp. cellulosa)

Class: Aminoacyl-tRNA biosynthesis

Sub-pathway: L-seryl-tRNA(Sec) from L-serine and tRNA(Sec)
Step 1 of 1: Serine--tRNA ligase, gene serS (CJA_2552), UniProt B3PL38, EC 6.1.1.11
  tRNA(Ser) + L-serine + ATP = L-seryl-tRNA(Ser) + AMP + diphosphate + H(+) [RHEA:12292]
  tRNA(Sec) + L-serine + ATP = L-seryl-tRNA(Sec) + AMP + diphosphate + H(+) [RHEA:42580]
  Location: Cytoplasm
  Evidence for the pathway: by sequence model
